Organism: Homo sapiens

Regulation collected from pathway and interaction resources:
1. E2F4 (Transcription factor E2F4) regulates transcription of [this gene product] [HTRIdb; PMID 17531812]

Intercellular roles and location: cell surface, extracellular, plasma membrane, plasma membrane transmembrane, receptor, transmembrane

Target: OR7A17
Identifier: O14581
Protein name: Olfactory receptor 7A17